A compound

Properties
* Formula: C33H54O8
* Exact mass: 578.3819
* Mol weight: 578.78

Reactions
* UDP-glucose + Sarsasapogenin <=> UDP + this compound (R04359, EC 2.4.1.193)

Classification
* Lipids > ST  Sterol lipids > ST01 Sterols > ST0108 Spirostanols and derivatives
* Phytochemical compounds > Terpenoids > Steroids > Spirostan

Name of this compound: Asparagoside A
KEGG compound C08886
Also called: (25S)-5beta-Spirostan-3beta-ol 3-O-beta-D-glucoside

Cross-references
* CAS: 14835-43-9
* PubChem: 11079
* ChEBI: 15579
* LIPIDMAPS: LMST01080008
* KNApSAcK: C00003563
* J-GLOBAL: J13.959I
